Scnm1-ps: innate immunity interactions
Curated in InnateDB. Organism: Mus musculus.

Whsc1l1 interacts with Scnm1-ps (transcriptional regulation; Scnm1-ps dna). chromatin immunoprecipitation array, CD4-positive helper T cell, PMID 19710469